Reaction: 3'-Phosphoadenylyl sulfate + 24-epi-Brassinolide <-> Adenosine 3',5'-bisphosphate + 24-epi-Brassinolide 22-O-sulfate (SABIO-RK)

Arabidopsis thaliana: Sulfotransferases (EC 2.8.2).
  3'-Phosphoadenylyl sulfate + 24-epi-Brassinolide => Adenosine 3',5'-bisphosphate + 24-epi-Brassinolide 22-O-sulfate; rate law Michaelis-Menten; recombinant; pH 7.5, 25 °C; Vmax 1e-08 katal g^-1, concentration(24-epi-Brassinolide) 8.6e-06 to 0.000301 M, concentration(unknown compound) 0.1 mg/ml, Km(24-epi-Brassinolide) 4.3e-05 M, Vmax/Km(24-epi-Brassinolide) 0.0002 katal M^-1 g^-1, concentration(3'-Phosphoadenylyl sulfate) 5e-06 M